Overactivation, muscle contraction
Key event 601, AOP-Wiki

Level of organisation: Tissue
Organ: muscle tissue
Component: process muscle contraction (GO:0006936), action increased
Upstream events: Overactivation, Neuronotransmitter release
Downstream events: Increased, Ataxia, paralysis, or hyperactivity

Part of:
- Axonal sodium channel modulation leading to acute mortality (AOP 96, as key event)